Pathway figure: Modulation of the NFE2L2 pathway in melanocytes
Paper: Signaling Pathways, Chemical and Biological Modulators of Nucleotide Excision Repair: The Faithful Shield against UV Genotoxicity. F. Kobaisi, et al. Oxid Med Cell Longev. 2019;2019:4654206. PMC6702832, F6
Candidate Homo sapiens genes, from OCR of the figure and alias matching: NFE2L2, KEAP1, MAF, MAPK1

Caption: Modulation of the NFE2L2 pathway in melanocytes. The expression of antioxidant enzymes in melanocytes is mediated by the NFE2L2 pathway whose activity can be enhanced due to the effects of ROS that mediated the release of NFE2L2 from its inhibitor KEAP1 or through the enhancement of its mRNA expression. Moreover, activated MAPK1 or even α-MSH binding to its receptor MCR1 increases NFE2L2 activity where it is translocated to the nucleus to interact with MAF and express the enzymes. It should be noted that the activation of NFE2L2 necessitates its phosphorylation mainly by MAPK1.
